Mitochondrial distribution and morphology protein 10 (MDM10, YAL010C, UniProt P18409); also called Mitochondrial inheritance component MDM10

Organism: Saccharomyces cerevisiae S288C
General function: protein import into mitochondrial outer membrane
Specific function: Component of the ERMES/MDM complex, which serves as a molecular tether to connect the endoplasmic reticulum and mitochondria. Components of this complex are involved in the control of mitochondrial shape and protein biogenesis and may function in phospholipid exchange. MDM10 is involved in the late assembly steps of the general translocase of the mitochondrial outer membrane (TOM complex). Functions in the TOM40-specific route of the assembly of outer membrane beta-barrel proteins, including the association of TOM40 with the receptor TOM22 and small TOM proteins. Can associate with the SAM(core) complex as well as the MDM12-MMM1 complex, both involved in late steps of the major beta-barrel assembly pathway, that is responsible for biogenesis of all outer membrane beta-barrel proteins. May act as a switch that shuttles between both complexes and channels precursor proteins into the TOM40-specific pathway. Plays a role in mitochondrial morphology and in the inheritance of mitochondria.

Pathways:
Cardiolipin Biosynthesis (PW002431); Cardiolipin Biosynthesis CL(10:0/10:0/10:0/28:0) (PW003484); Cardiolipin Biosynthesis CL(10:0/10:0/10:0/30:0) (PW003501); Cardiolipin Biosynthesis CL(10:0/10:0/12:0/26:0) (PW003502); Cardiolipin Biosynthesis CL(10:0/10:0/12:0/28:0) (PW003503)

Gene Ontology:
Function: mitochondrion organization; ERMES complex; integral component of mitochondrial outer membrane; mitochondrial sorting and assembly machinery complex; establishment of mitochondrion localization; mitochondrial genome maintenance; mitochondrial outer membrane translocase complex assembly; mitochondrion-ER tethering; phospholipid transport; protein import into mitochondrial outer membrane